mannose-1-phosphate guanylyltransferase
EC 2.7.7.13
Class: Transferases > Transferring phosphorus-containing groups > Nucleotidyltransferases
Systematic name: GTP:alpha-D-mannose-1-phosphate guanylyltransferase
Also called: GTP-mannose-1-phosphate guanylyltransferase; PIM-GMP (phosphomannose isomerase-guanosine 5'-diphospho-D-mannose pyrophosphorylase); GDP-mannose pyrophosphorylase; guanosine 5'-diphospho-D-mannose pyrophosphorylase; guanosine diphosphomannose pyrophosphorylase; guanosine triphosphate-mannose 1-phosphate guanylyltransferase; mannose 1-phosphate guanylyltransferase (guanosine triphosphate)

## Reaction
- GTP + alpha-D-mannose 1-phosphate = diphosphate + GDP-mannose

## Reactions in KEGG
- GTP + D-Mannose 1-phosphate <=> Diphosphate + GDP-mannose (R00885)

## Substrates
- GTP; alpha-D-mannose 1-phosphate

## Products
- diphosphate; GDP-mannose

## Pathways
- Fructose and mannose metabolism (map00051)
- Amino sugar and nucleotide sugar metabolism (map00520)
- O-Antigen nucleotide sugar biosynthesis (map00541)
- Metabolic pathways (map01100)
- Biosynthesis of secondary metabolites (map01110)

## Comment
- The bacterial enzyme can also use ITP and dGTP as donors.

## Orthologs
- mannose-1-phosphate guanylyltransferase (manC, cpsB, K00971): E. coli cpsB
- mannose-1-phosphate guanylyltransferase / mannose-6-phosphate isomerase (algA, xanB, K16011)
- mannose-1-phosphate guanylyltransferase (GMPP, K00966): human GMPPB, GMPPA; budding yeast PSA1; Arabidopsis AT1G74910, AT2G04650, CYT1, AT3G55590, AT4G30570
- mannose-1-phosphate guanylyltransferase / phosphomannomutase (K16881)

## History
- EC 2.7.7.13 created 1961, modified 1976

## References
- Munch-Peterson A. Enzymatic synthesis and phosphorolysis of guanosine diphosphate mannose. Arch Biochem Biophys 55:592-593 (1955)
- PREISS J and WOOD E. SUGAR NUCLEOTIDE REACTIONS IN ARTHROBACTER. I. GUANOSINE DIPHOSPHATE MANNOSE PYROPHOSPHORYLASE: PURIFICATION AND PROPERTIES. J Biol Chem 239:3119-26 (1964) PMID:14245350
